# Lipid Biosynthesis Proteins
KEGG BRITE hierarchy ko01004

## Fatty acid synthase
Animal type
  K00665 FASN; fatty acid synthase, animal type [EC:2.3.1.85]
Yeast type
  K00668 FAS1; fatty acid synthase subunit beta, fungi type [EC:2.3.1.86]
  K00667 FAS2; fatty acid synthase subunit alpha, fungi type [EC:2.3.1.86]
Bacteria type
  K11533 fas; fatty acid synthase, bacteria type [EC:2.3.1.-]
Component type
  K00645 fabD, MCAT, MCT1; [acyl-carrier-protein] S-malonyltransferase [EC:2.3.1.39]
  K00648 fabH; 3-oxoacyl-[acyl-carrier-protein] synthase III [EC:2.3.1.180]
  K18473 fabY; acetoacetyl-[acyl-carrier protein] synthase [EC:2.3.1.180]
  K00647 fabB; 3-oxoacyl-[acyl-carrier-protein] synthase I [EC:2.3.1.41]
  K09458 fabF, OXSM, CEM1; 3-oxoacyl-[acyl-carrier-protein] synthase II [EC:2.3.1.179]
  K00059 fabG, OAR1; 3-oxoacyl-[acyl-carrier protein] reductase [EC:1.1.1.100]
  K01716 fabA; 3-hydroxyacyl-[acyl-carrier protein] dehydratase / trans-2-decenoyl-[acyl-carrier protein] isomerase [EC:4.2.1.59 5.3.3.14]
  K02372 fabZ; 3-hydroxyacyl-[acyl-carrier-protein] dehydratase [EC:4.2.1.59]
  K16363 lpxC-fabZ; UDP-3-O-[3-hydroxymyristoyl] N-acetylglucosamine deacetylase / 3-hydroxyacyl-[acyl-carrier-protein] dehydratase [EC:3.5.1.108 4.2.1.59]
  K00208 fabI; enoyl-[acyl-carrier protein] reductase I [EC:1.3.1.9 1.3.1.10]
  K02371 fabK; enoyl-[acyl-carrier protein] reductase II [EC:1.3.1.9]
  K10780 fabL; enoyl-[acyl-carrier protein] reductase III [EC:1.3.1.104]
  K00209 fabV, ter; enoyl-[acyl-carrier protein] reductase / trans-2-enoyl-CoA reductase (NAD+) [EC:1.3.1.9 1.3.1.44]
  K18474 fabM; trans-2-decenoyl-[acyl-carrier protein] isomerase [EC:5.3.3.14]
  K10251 HSD17B12, KAR, IFA38; 17beta-estradiol 17-dehydrogenase / very-long-chain 3-oxoacyl-CoA reductase [EC:1.1.1.62 1.1.1.330]
  K10703 HACD, PHS1, PAS2; very-long-chain (3R)-3-hydroxyacyl-CoA dehydratase [EC:4.2.1.134]
  K07753 PECR; peroxisomal trans-2-enoyl-CoA reductase [EC:1.3.1.38]
  K10258 TER, TSC13, CER10; very-long-chain enoyl-CoA reductase [EC:1.3.1.93]
  K01071 MCH; medium-chain acyl-[acyl-carrier-protein] hydrolase [EC:3.1.2.21]
  K10782 FATA; fatty acyl-ACP thioesterase A [EC:3.1.2.14]
  K10781 FATB; fatty acyl-ACP thioesterase B [EC:3.1.2.14 3.1.2.21]
  K01074 PPT; palmitoyl-protein thioesterase [EC:3.1.2.22]
  K01068 ACOT1_2_4; acyl-coenzyme A thioesterase 1/2/4 [EC:3.1.2.2]
  K11993 ACOT6; acyl-CoA thioesterase 6 [EC:3.1.2.-]
  K17360 ACOT7; acyl-coenzyme A thioesterase 7 [EC:3.1.2.2]
  K17361 ACOT9; acyl-coenzyme A thioesterase 9 [EC:3.1.2.-]
  K12417 ACOT11; acyl-CoA thioesteraes 11 [EC:3.1.2.-]
  K17362 ACOT13; acyl-coenzyme A thioesterase 13 [EC:3.1.2.-]
  K10804 tesA; acyl-CoA thioesterase I [EC:3.1.2.- 3.1.2.2 3.1.1.2 3.1.1.5]
  K10805 tesB; acyl-CoA thioesterase II [EC:3.1.2.20]
  K12500 tesC; thioesterase III [EC:3.1.2.-]
  K10806 yciA; acyl-CoA thioesterase [EC:3.1.2.-]
  K01073 yigI; acyl-CoA thioesterase [EC:3.1.2.-]
  K11608 mtfabH; mycobacterial beta-ketoacyl-[acyl-carrier protein] synthase III [EC:2.3.1.301]
  K11609 kasA; meromycolic acid 3-oxoacyl-[acyl-carrier protein] synthase I [EC:2.3.1.293]
  K27070 kasB; meromycolic acid 3-oxoacyl-[acyl-carrier protein] synthase II [EC:2.3.1.294]
  K11610 mabA; meromycolic acid 3-oxoacyl-[acyl-carrier protein] reductase [EC:1.1.1.-]
  K27071 hadA; meromycolic acid (3R)-3-hydroxyacyl-[acyl-carrier protein] dehydratase HadA [EC:4.2.1.-]
  K27072 hadB; meromycolic acid (3R)-3-hydroxyacyl-[acyl-carrier protein] dehydratase HadB [EC:4.2.1.-]
  K27689 hadAB; meromycolic acid (3R)-3-hydroxyacyl-[acyl-carrier protein] dehydratase HadAB [EC:4.2.1.-]
  K27073 hadC; meromycolic acid (3R)-3-hydroxyacyl-[acyl-carrier protein] dehydratase HadC [EC:4.2.1.-]
  K27074 hadD; meromycolic acid (3R)-3-hydroxyacyl-[acyl-carrier protein] dehydratase HadD [EC:4.2.1.-]
  K11611 inhA; meromycolic acid enoyl-[acyl-carrier protein] reductase [EC:1.3.1.118]
  K27985 nasA; long-chain acyl-[acp]:L-phenylalanine N-acyltransferase [EC:2.3.1.327]
  K27986 nasB; branched-chain 2-oxoacid:malonyl-[acyl-carrier protein] acyltransferase [EC:2.3.1.328]

## Desaturase
First
  K00507 SCD, desC; stearoyl-CoA desaturase (Delta-9 desaturase) [EC:1.14.19.1]
  K03921 FAB2, SSI2, desA1; acyl-[acyl-carrier protein] desaturase [EC:1.14.19.2 1.14.19.11 1.14.19.26]
  K03922 desA2; acyl-[acyl-carrier protein] desaturase [EC:1.14.19.2 1.14.19.-]
  K22769 desA3; NADPH-dependent stearoyl-CoA 9-desaturase [EC:1.14.19.-]
Omega
  K10256 FAD2; omega-6 fatty acid desaturase / acyl-lipid omega-6 desaturase (Delta-12 desaturase) [EC:1.14.19.6 1.14.19.22]
  K10255 FAD6, desA; acyl-lipid omega-6 desaturase (Delta-12 desaturase) [EC:1.14.19.23 1.14.19.45]
  K10257 FAD3, FAD7, FAD8, desB; acyl-lipid omega-3 desaturase [EC:1.14.19.25 1.14.19.35 1.14.19.36]
  K10225 FADS3; fatty acid desaturase 3 (Delta-13 desaturase) [EC:1.14.19.-]
Front-end
  K00508 desD; sn-1 linoleoyl-lipid 6-desaturase [EC:1.14.19.46]
  K10224 FADS1; acyl-CoA (8-3)-desaturase (Delta-5 desaturase) [EC:1.14.19.44]
  K10226 FADS2; acyl-CoA 6-desaturase (Delta-6 desaturase) [EC:1.14.19.3]
  K12418 DES4, des1; acyl-lipid (7-3)-desaturase (Delta-4 desaturase) [EC:1.14.19.31]
Sphingolipid
  K04712 DEGS; sphingolipid 4-desaturase/C4-monooxygenase [EC:1.14.19.17 1.14.18.5]
Other
  K12419 FADS6; fatty acid desaturase 6 [EC:1.14.19.-]

## Elongase
LCFA
  K10245 ELO2; fatty acid elongase 2 [EC:2.3.1.199]
  K10246 ELO3; fatty acid elongase 3 [EC:2.3.1.199]
PUFA
  K10247 ELOVL1; elongation of very long chain fatty acids protein 1 [EC:2.3.1.199]
  K10205 ELOVL2; elongation of very long chain fatty acids protein 2 [EC:2.3.1.199]
  K10249 ELOVL4; elongation of very long chain fatty acids protein 4 [EC:2.3.1.199]
  K10244 ELOVL5; elongation of very long chain fatty acids protein 5 [EC:2.3.1.199]
  K10203 ELOVL6; elongation of very long chain fatty acids protein 6 [EC:2.3.1.199]
  K10250 ELOVL7; elongation of very long chain fatty acids protein 7 [EC:2.3.1.199]
Unclassified
  K10248 ELOVL3; elongation of very long chain fatty acids protein 3 [EC:2.3.1.199]

## Polyketide synthase
Modular PKS
  K10817 eryAI; 6-deoxyerythronolide-B synthase EryAI [EC:2.3.1.94]
  K04786 irp1, HMWP1; yersiniabactin nonribosomal peptide/polyketide synthase
  K04784 irp2, HMWP2; yersiniabactin nonribosomal peptide synthetase
  K11628 mas; mycocerosic acid synthase [EC:2.3.1.111]
  K12430 pks1_15; 4-hydroxyphenylalkanoate synthase [EC:2.3.1.261]
  K12431 pks2; phthioceranic/hydroxyphthioceranic acid synthase [EC:2.3.1.287]
  K12436 pks12; mycoketide-CoA synthase [EC:2.3.1.295]
  K12437 pks13; polyketide synthase 13
  K13611 pksJ, baeJ; bacillaene biosynthesis, polyketide synthase / nonribosomal peptide synthetase PksJ/BaeJ
  K13612 pksL, baeL; bacillaene polyketide synthase PksL/BaeL
  K13613 pksM, baeM; bacillaene polyketide synthase PksM/BaeM
  K13614 pksN, baeN; bacillaene biosynthesis, polyketide synthase / nonribosomal peptide synthetase PksN/BaeN
  K13615 pksR, baeR; bacillaene polyketide synthase PksR/BaeR
  K12440 ppsA; phthiocerol/phenolphthiocerol synthesis type-I polyketide synthase A [EC:2.3.1.292]
  K12441 ppsB; phthiocerol/phenolphthiocerol synthesis type-I polyketide synthase B [EC:2.3.1.292]
  K12442 ppsC; phthiocerol/phenolphthiocerol synthesis type-I polyketide synthase C [EC:2.3.1.292]
  K12443 ppsD; phthiocerol/phenolphthiocerol synthesis type-I polyketide synthase D [EC:2.3.1.292]
  K12444 ppsE; phthiocerol/phenolphthiocerol synthesis type-I polyketide synthase E [EC:2.3.1.292]
Component type
  K05551 actI1, oxyA, tcmK, snoa1, aknB, mtmP; minimal PKS ketosynthase (KS/KS alpha) [EC:2.3.1.- 2.3.1.260 2.3.1.235]
  K05552 actI2, oxyB, tcmL, snoa2, aknC, mtmK; minimal PKS chain-length factor (CLF/KS beta) [EC:2.3.1.- 2.3.1.260 2.3.1.235]
  K05553 actI3, oxyC, tcmM, snoa3, aknD, mtmS; minimal PKS acyl carrier protein
  K12420 actIII, oxyJ, snoaD, aknA; ketoreductase [EC:1.1.1.-]
  K05554 actVII; aromatase [EC:4.2.1.-]
  K04790 mbtC; mycobactin polyketide synthetase MbtC
  K04791 mbtD; mycobactin polyketide synthetase MbtD

## Acyl-CoA ligase
Short/medium chain acyl-CoA ligase
  K01895 ACSS1_2, acs; acetyl-CoA synthetase [EC:6.2.1.1]
  K01908 ACSS3, prpE; propionyl-CoA synthetase [EC:6.2.1.17]
  K01907 AACS, acsA; acetoacetyl-CoA synthetase [EC:6.2.1.16]
  K23756 ACSM1, LAE; medium-chain acyl-CoA ligase / lipoate-activating enzyme [EC:6.2.1.2]
  K01896 ACSM; medium-chain acyl-CoA synthetase [EC:6.2.1.2]
  K23617 ACSF2; medium-chain acyl-CoA ligase, mitochondrial [EC:6.2.1.2]
  K01913 AAE7, ACN1; acetate/butyrate---CoA ligase [EC:6.2.1.1 6.2.1.2]
  K23618 AAE11_12; acyl-activating enzyme 11/12 [EC:6.2.1.2 6.2.1.-]
  K01905 acdA; acetate---CoA ligase (ADP-forming) subunit alpha [EC:6.2.1.13]
  K22224 acdB; acetate---CoA ligase (ADP-forming) subunit beta [EC:6.2.1.13]
  K24012 acdAB; acetate---CoA ligase (ADP-forming) [EC:6.2.1.13]
  K12507 fadK; acyl-CoA synthetase [EC:6.2.1.-]
  K13776 atuH; citronellyl-CoA synthetase [EC:6.2.1.-]
Long/very long chain acyl-CoA ligase
  K01897 ACSL, fadD; long-chain-fatty-acid---CoA ligase [EC:6.2.1.3]
  K15013 ACSBG; long-chain-fatty-acid---CoA ligase [EC:6.2.1.3]
  K03822 K03822; putative long chain acyl-CoA synthase [EC:6.2.1.-]
  K12429 fadD36; fatty acid CoA ligase FadD36
  K08745 SLC27A1_4, FATP1_4; solute carrier family 27 (fatty acid transporter), member 1/4 [EC:6.2.1.-]
  K08746 SLC27A2, FACVL1, FATP2; solute carrier family 27 (fatty acid transporter), member 2 [EC:6.2.1.- 6.2.1.3]
  K08772 SLC27A3, FATP3; solute carrier family 27 (fatty acid transporter), member 3 [EC:6.2.1.-]
Unknown
  K12421 fadD9; fatty acid CoA ligase FadD9
  K12423 fadD21; fatty acid CoA ligase FadD21
  K00142 AASDH; acyl-CoA synthetase [EC:6.2.1.-]
  K00666 K00666; fatty-acyl-CoA synthase [EC:6.2.1.-]

## Acyl-AMP ligase
Fatty acyl-AMP ligase (FAAL)
  K12422 fadD10; medium/long-chain-fatty-acid---[acyl-carrier-protein] ligase FadD10 [EC:6.2.1.-]
  K12425 fadD23; long-chain fatty acid adenylase/transferase FadD23 [EC:6.2.1.57]
  K12426 fadD26; long-chain fatty acid adenylase/transferase FadD26 [EC:6.2.1.59]
  K12427 fadD28; long-chain fatty acid adenylyltransferase FadD28 [EC:6.2.1.49]
  K21059 fadD29; 4-hydroxyphenylalkanoate adenylyltransferase [EC:6.2.1.51]
  K12428 fadD32; fatty acyl-AMP ligase FadD32 [EC:6.2.1.-]
Aryl-AMP ligase
  K12424 fadD22; 4-hydroxybenzoate adenylyltransferase [EC:6.2.1.50]

## Phospholipid acyltransferase
GPAT
  K00629 GPAT1_2; glycerol-3-phosphate O-acyltransferase 1/2 [EC:2.3.1.15]
  K13506 GPAT3_4, AGPAT9, AGPAT6; glycerol-3-phosphate O-acyltransferase 3/4 [EC:2.3.1.15]
  K13507 GAT; glycerol-3-phosphate O-acyltransferase / dihydroxyacetone phosphate acyltransferase [EC:2.3.1.15 2.3.1.42]
  K00630 ATS1; glycerol-3-phosphate O-acyltransferase [EC:2.3.1.15]
  K13508 GPAT; glycerol-3-phosphate acyltransferase [EC:2.3.1.15 2.3.1.198]
  K00631 plsB; glycerol-3-phosphate O-acyltransferase [EC:2.3.1.15]
  K03621 plsX; phosphate acyltransferase [EC:2.3.1.274]
  K08591 plsY; acyl phosphate:glycerol-3-phosphate acyltransferase [EC:2.3.1.275]
LPAAT/LPLAT
  K13509 AGPAT1_2; lysophosphatidate acyltransferase [EC:2.3.1.51]
  K13699 ABHD5, CGI-58; abhydrolase domain-containing protein 5 [EC:2.3.1.51]
  K13513 LCLAT1, AGPAT8; lysocardiolipin and lysophospholipid acyltransferase [EC:2.3.1.- 2.3.1.51]
  K13511 TAZ; monolysocardiolipin acyltransferase [EC:2.3.1.-]
  K13517 MBOAT1_2; lysophospholipid acyltransferase 1/2 [EC:2.3.1.51 2.3.1.-]
  K13519 LPT1, ALE1; lysophospholipid acyltransferase [EC:2.3.1.51 2.3.1.23 2.3.1.-]
  K13523 AGPAT3_4; lysophosphatidic acid acyltransferase / lysophosphatidylinositol acyltransferase [EC:2.3.1.51 2.3.1.-]
  K00655 plsC; 1-acyl-sn-glycerol-3-phosphate acyltransferase [EC:2.3.1.51]
  K13510 LPCAT1_2; lysophosphatidylcholine acyltransferase / lyso-PAF acetyltransferase [EC:2.3.1.23 2.3.1.67]
  K13512 LPCAT4, AGPAT7; lysophospholipid acyltransferase [EC:2.3.1.23 2.3.1.-]
  K13514 LPGAT1; lysophosphatidylglycerol acyltransferase 1 [EC:2.3.1.-]
  K13515 LPCAT3, MBOAT5; lysophospholipid acyltransferase 5 [EC:2.3.1.23 2.3.1.-]
  K13516 MBOAT7; lysophospholipid acyltransferase 7 [EC:2.3.1.-]

## Others
Multifunctional type
  K12432 pks3_4; mycolipanoate synthase [EC:2.3.1.252]
  K12433 pks5; polyketide synthase 5
  K12434 pks7; polyketide synthase 7
  K12435 pks8; polyketide synthase 8
  K12439 pks17; polyketide synthase 17
Component type
  K12445 K12445; trans enoyl reductase [EC:1.3.1.-]
    esaturase/elongase family classification based on Hashimoto et al. (2008)
